GMP biosynthesis via salvage pathway in Brucella suis (strain ATCC 23445 / NCTC 10510)

Class: Purine metabolism

Sub-pathway: GMP from guanine
Step 1 of 1: Xanthine-guanine phosphoribosyltransferase, gene gpt (BSUIS_A1089), UniProt B0CGJ6, EC 2.4.2.-, 2.4.2.22
  guanine + 5-phospho-alpha-D-ribose 1-diphosphate => GMP + diphosphate [RHEA:25424]
  xanthine + 5-phospho-alpha-D-ribose 1-diphosphate => XMP + diphosphate [RHEA:10800]
  hypoxanthine + 5-phospho-alpha-D-ribose 1-diphosphate => IMP + diphosphate [RHEA:17973]
  Cofactors: Mg(2+)
  Location: Cell inner membrane; Peripheral membrane protein
  Function: Purine salvage pathway enzyme that catalyzes the transfer of the ribosyl-5-phosphate group from 5-phospho-alpha-D-ribose 1-diphosphate (PRPP) to the N9 position of the 6-oxopurines guanine and xanthine to form the corresponding ribonucleotides GMP (guanosine 5'-monophosphate) and XMP (xanthosine 5'-monophosphate), with the release of PPi. To a lesser extent, also acts on hypoxanthine.
  Evidence for the pathway: by sequence model
